MNXR106424: S-adenosyl-L-methionine S-methyl-5'-thioadenosine-lyase (cyclizing; L-homoserine lactone-forming)

Reaction: S-methyl-5'-thioadenosine + L-homoserine lactone = S-adenosyl-L-methionine
Mass and charge balanced.
EC numbers: 2.5.1.4 (Transferred entry: 4.4.1.42); 4.4.1.42 (S-adenosyl-L-methionine lyase)

The same reaction in each source database:
- KEGG R13107 (S-adenosyl-L-methionine S-methyl-5'-thioadenosine-lyase (cyclizing; L-homoserine lactone-forming)): S-Adenosyl-L-methionine <=> L-Homoserine lactone + 5'-Methylthioadenosine
- MetaCyc ADENOSYLMETHIONINE-CYCLOTRANSFERASE-RXN: S-adenosyl-L-methionine => L-homoserine lactone + S-methyl-5'-thioadenosine
- Rhea 21932: S-adenosyl-L-methionine = L-homoserine lactone + S-methyl-5'-thioadenosine
- ModelSEED rxn00129 (S-Adenosyl-L-methionine alkyltransferase (cyclizing); R00180; S-adenosyl-L-methionine alkyltransferase (cyclizing); adenosylmethioninase; adenosylmethionine cyclotransferase): S-Adenosyl-L-methionine = 5-Methylthioadenosine + 2-Aminobutan-4-olide
- ModelSEED rxn15017 (S-Adenosyl-L-methionine alkyltransferase (cyclizing); R00180): S-Adenosyl-L-methionine = 5-Methylthioadenosine + L-Homoserine lactone
